Pathway figure: Checkpoint inhibition‐induced adverse events
Paper: Mechanisms of checkpoint inhibition‐induced adverse events. P. Urwyler, et al. Clin Exp Immunol. 2020 May;200(2):141-154. PMC7160658, F1
Possible Homo sapiens genes, matched automatically to the figure's text: APC, CD80, CD86, CD28

Caption: The cytotoxic T lymphocyte antigen 4 (CTLA‐4) pathway is a target of immune checkpoint inhibitors. The CTLA‐4 pathway negatively regulates T cells in the early immune response. For initial T cell activation, two signals are required. Upon the delivery of signal 1 via T cell receptor–major histocompatibility complex (TCR–MHC) interaction, CTLA‐4 is up‐regulated on the cell surface, with peak expression at 48–72 h post‐TCR stimulation. Signal 2 of T cell activation is attained via interaction of CD28 with the co‐stimulatory molecules CD80 and CD86. As a CD28 homologue, CTLA‐4 also binds CD80 and CD86, but with a greater affinity than CD28. CTLA‐4 ligation with CD80/CD86 results in reduced CD28 binding, as well as negative downstream signalling through CTLA‐4, both of which result in inhibition T cell activation. This pathway has become a target of novel anti‐cancer therapies known as checkpoint inhibitors. Ipilimumab and tremelimumab are the two current CTLA‐4‐targeting monoclonal antibodies.
